glutaryl-CoA dehydrogenase (gcdH, PA0447)

Organism: Pseudomonas aeruginosa PAO1
Location: Cytoplasmic
General function: metabolic process, oxidation-reduction process
Specific function: oxidoreductase activity, acting on the CH-CH group of donors, flavin adenine dinucleotide binding, acyl-CoA dehydrogenase activity

Reactions:
glutaryl-CoA + an oxidized electron-transfer flavoprotein + H + <=> ( E)-glutaconyl-CoA + a reduced electron-transfer flavoprotein
glutaryl-CoA + an oxidized electron-transfer flavoprotein + H+ <=> (E)-glutaconyl-CoA + a reduced electron-transfer flavoprotein
(E)-glutaconyl-CoA + H+ <=> CO2 + crotonyl-CoA

Gene Ontology:
Function: oxidoreductase activity, acting on the CH-CH group of donors; flavin adenine dinucleotide binding; acyl-CoA dehydrogenase activity
Process: metabolic process; oxidation-reduction process